A biochemical reaction

[Equation]
GTP + Pyruvate <=> GDP + Phosphoenolpyruvate

[Compounds]
  Pyruvate (C00022, C3H4O3)
  GDP (C00035, C10H15N5O11P2)
  GTP (C00044, C10H16N5O14P3)
  Phosphoenolpyruvate (C00074, C3H5O6P)

[Substrate-product pairs]
  GDP / GTP (RC00002)
  Pyruvate / Phosphoenolpyruvate (RC00015)

[Pathways]
  Purine metabolism (map00230)
  Metabolic pathways (map01100)

[Modules]
  Guanine ribonucleotide biosynthesis, IMP => GDP,GTP (M00050)

This reaction is GTP:pyruvate 2-O-phosphotransferase.
KEGG reaction R00430

[Enzymes]
  pyruvate kinase (EC 2.7.1.40)

[Orthologs]
  pyruvate kinase (PK, pyk, K00873): human PKM; budding yeast CDC19, PYK2; Arabidopsis PKp3, AT2G36580, AT3G04050, PKP-ALPHA, AT3G25960, AT3G49160, AT3G52990, AT3G55650, AT3G55810, AT4G26390, AT5G08570, PKP-BETA1, AT5G56350, AT5G63680; E. coli pykF, pykA
  pyruvate kinase isozymes R/L (PKLR, K12406): human PKLR

[Cross-references]
  RHEA: 30298
